ModelSEED biochemistry: compounds

(10,17S)-dihydroperoxy-(4Z,7Z,11Z,13Z,15E,19Z)-docosahexaenoate (cpd37459): formula C22H31O6, charge -1; SMILES CC/C=C\C[C@@H](/C=C/C=C\C=C/C(C/C=C\C/C=C\CCC(=O)[O-])OO)OO; InChIKey ALQAYVWWNWCFEN-KKEDPRABSA-M; synonyms (10,17S)-DiHPDoHE(1-); (4Z,7Z,11Z,13Z,15E,17S,19Z)-10,17-bis(hydroperoxy)docosa-4,7,11,13,15,19-hexaenoate; ChEBI 133948; reaction: 2 O2 + Docosahexaenoic acid => (10,17S)-dihydroperoxy-(4Z,7Z,11Z,13Z,15E,19Z)-docosahexaenoate (rxn53083)
(10,17S)-dihydroperoxy-(4Z,7Z,11Z,13Z,15E)-docosapentaenoate (cpd37460): formula C22H33O6, charge -1; SMILES CCCCC[C@@H](/C=C/C=C\C=C/C(C/C=C\C/C=C\CCC(=O)[O-])OO)OO; InChIKey OBXRYBLVMCAPKM-WRMGERKZSA-M; synonyms (10,17S)-DiHPDoPEn-6(1-); (10,17S)-bis(hydroperoxy)-(4Z,7Z,11Z,13Z,15E)-docosapentaenoate; (4Z,7Z,11Z,13Z,15E,17S)-10,17-bis(hydroperoxy)docosa-4,7,11,13,15-pentaenoate; ChEBI 133949; reaction: 2 O2 + (4Z,7Z,10Z,13Z,16Z)-docosa-4,7,10,13,16-pentaenoate => (10,17S)-dihydroperoxy-(4Z,7Z,11Z,13Z,15E)-docosapentaenoate (rxn53084)
(10,17)-dihydroperoxy-(7Z,11Z,13Z,15E,19Z)-docosapentaenoate (cpd37461): formula C22H33O6, charge -1; SMILES CC/C=C\CC(/C=C/C=C\C=C/C(C/C=C\CCCCCC(=O)[O-])OO)OO; InChIKey CLKAMUBRHDJOAX-OKNVVHAFSA-M; synonyms (10,17)-DiHPDoPEn-3(1-); (7Z,11Z,13Z,15E,19Z)-10,17-bis(hydroperoxy)docosa-7,11,13,15,19-pentaenoate; ChEBI 133950; reaction: 2 O2 + Docosapentaenoic acid => (10,17)-dihydroperoxy-(7Z,11Z,13Z,15E,19Z)-docosapentaenoate (rxn53085)
tetraacetate lactone (cpd37462): formula C8H8O4, charge 0; SMILES CC(=O)Cc1cc(=O)cc(O)o1; InChIKey TXUYBTXFFHPVIR-UHFFFAOYSA-N; synonyms 4-hydroxy-6-(2-oxopropyl)-2H-pyran-2-one; 4-hydroxy-6-(2-oxopropyl)pyran-2-one; 6-acetonyl-4-hydroxy-2-pyrone; 6-acetonyl-4-hydroxy-alpha-pyrone; Tetraessigsaeurelacton; ChEBI 133952; reaction: Acetyl-CoA + 3 H+ + 3 Malonyl-CoA => 4 CoA + 3 CO2 + tetraacetate lactone (rxn55389)
2-ethyl-4,6-dihydroxy-3,5-dimethylbenzaldehyde (cpd37463): formula C11H14O3, charge 0; SMILES CCc1c(C)c(O)c(C)c(O)c1C=O; InChIKey UVMVOFJDJJPWBT-UHFFFAOYSA-N; ChEBI 133958; reaction: 2 S-Adenosyl-L-methionine + 3 H+ + 3 Malonyl-CoA + Propionyl-CoA + Donor-H2 <=> H2O + 4 CoA + 3 CO2 + 2 S-Adenosyl-homocysteine + Sulfur-Acceptors + 2-ethyl-4,6-dihydroxy-3,5-dimethylbenzaldehyde (rxn55701)
a 4'-methoxyisoflavone (cpd37464): formula C16H3O3R9, charge 0; SMILES *c1oc2c(*)c(*)c(*)c(*)c2c(=O)c1-c1c(*)c(*)c(OC)c(*)c1*; ChEBI 133959; reaction: S-Adenosyl-L-methionine + a 4'-hydroxyisoflavone <=> S-Adenosyl-homocysteine + H+ + a 4'-methoxyisoflavone (rxn50027)
a 5'-(N(7)-methyl 5'-triphosphoguanosine)-(purine-ribonucleoside) residue (cpd37465): formula C16H22N5O17P3R2, charge -2; SMILES *O[C@H]1[C@@H](O)[C@H](*)O[C@@H]1COP(=O)([O-])OP(=O)([O-])OP(=O)([O-])OC[C@H]1O[C@@H](n2c[n+](C)c3c(=O)[nH]c(N)nc32)[C@H](O)[C@@H]1O; ChEBI 133968
a 5'-(N(7)-methyl 5'-triphosphoguanosine)-(2'-O-methyl-purine-ribonucleoside) residue (cpd37466): formula C17H24N5O17P3R2, charge -2; SMILES *O[C@H]1[C@@H](OC)[C@H](*)O[C@@H]1COP(=O)([O-])OP(=O)([O-])OP(=O)([O-])OC[C@H]1O[C@@H](n2c[n+](C)c3c(=O)[nH]c(N)nc32)[C@H](O)[C@@H]1O; ChEBI 133969
N-retinylidene-N-retinylphosphatidylethanolamine (cpd37467): formula C47H62NO8PR2, charge 0; SMILES *C(=O)OC[C@H](COP(=O)([O-])OCC[n+]1ccc(/C=C/C=C(C)/C=C/C2=C(C)CCCC2(C)C)cc1/C=C(C)/C=C/C=C(C)/C=C/C1=C(C)CCCC1(C)C)OC(*)=O; ChEBI 133970; reaction: H+ + a 1,2-diacyl-sn-glycero-3-phosphate + N-retinylidene-N-retinylethanolamine <=> H2O + N-retinylidene-N-retinylphosphatidylethanolamine (rxn53098)
(5S,12S)-dihydroxy-(6E,10E,12E,14Z)-eicosatetraenoate (cpd37470): formula C20H31O4, charge -1; SMILES CCCCC/C=C\C[C@H](O)/C=C/C=C/C=C/[C@@H](O)CCCC(=O)[O-]; InChIKey VNYSSYRCGWBHLG-CTOJTRLNSA-M; synonyms (5S,12S)-dihydroxy-(6E,10E,12E,14Z)-icosapentaenoate; (5S,12S)-dihydroxy-(6E,8E,10E,14Z)-eicosatetraenoate; (5S,12S)-dihydroxy-(6E,8E,10E,14Z)-icosatetraenoate; (5S,6E,10E,12E,12S,14Z)-5,12-dihydroxyicosa-6,8,10,14-tetraenoate; (5S,6E,10E,12E,12S,14Z)-5,12-dihydroxyicosatetraenoate; (5S,6E,8E,10E,12S,14Z)-5,12-dihydroxyicosatetraenoate; 12-epi-6-trans-LTB4(1-); 12-epi-6-trans-leukotriene B4(1-); MetaCyc CPD-24632; ChEBI 133975; reaction: NADP + (5S,12S)-dihydroxy-(6E,10E,12E,14Z)-eicosatetraenoate <=> NADPH + H+ + 12-oxo-(5S)-hydroxy-(6E,8E,10E,14Z)-eicosatetraenoate (rxn53101)
17alpha-ethynylestradiol 3-sulfate (cpd37471): formula C20H23O5S, charge -1; SMILES C#C[C@]1(O)CC[C@H]2[C@@H]3CCc4cc(OS(=O)(=O)[O-])ccc4[C@H]3CC[C@@]21C; InChIKey WLGIWVFFGMPRLM-SLHNCBLASA-M; synonyms (17alpha)-17-hydroxy-19-norpregna-1,3,5(10)-trien-20-yn-3-yl sulfate; 17alpha-ethynylestradiol sulfate(1-); ChEBI 133978; reaction: 3-phosphoadenylylsulfate + Ethinylestradiol <=> Adenosine 3-5-bisphosphate + H+ + 17alpha-ethynylestradiol 3-sulfate (rxn53103)
2-glyceryl-prostaglandin D2 (cpd37472): formula C23H38O7, charge 0; SMILES CCCCC[C@H](O)/C=C/[C@H]1C(=O)C[C@H](O)[C@@H]1C/C=C\CCCC(=O)OC(CO)CO; InChIKey OCYWGBZEVKVWBQ-PQGWWSFGSA-N; synonyms 1,3-dihydroxypropan-2-yl (5Z,13E,15S)-9alpha,15-dihydroxy-11-oxoprosta-5,13-dien-1-oate; 2-glyceryl (9alpha,15S)-dihydroxy-11-oxo-(5Z,13E)-icosadienoate; ChEBI 133979; reaction: 2-glyceryl-prostaglandin H2 => 2-glyceryl-prostaglandin D2 (rxn53104)
(9S,16S)-dihydroperoxy-(10E,12Z,14E)-octadecatrienoate (cpd37476): formula C18H29O6, charge -1; SMILES CC[C@@H](/C=C/C=C\C=C\[C@H](CCCCCCCC(=O)[O-])OO)OO; InChIKey MFVHQYMRUDEPIO-NYOLHIHQSA-M; synonyms (10E,12Z,14E)-(9S,16S)-9,16-dihydroperoxyoctadeca-10,12,14-trienoate; (9S,10E,12Z,14E,16S)-9,16-bis(hydroperoxy)octadeca-10,12,14-trienoate; 9S,16S-DiHPOTrE(1-); ChEBI 133991; reaction: O2 + 9(S)-HPOT => (9S,16S)-dihydroperoxy-(10E,12Z,14E)-octadecatrienoate (rxn53109)
N-(9Z-octadecenoyl)-L-phenylalanine (cpd37479): formula C27H42NO3, charge -1; SMILES CCCCCCCC/C=C\CCCCCCCC(=O)N[C@@H](Cc1ccccc1)C(=O)[O-]; InChIKey UWKNPULCJWBBDD-JRUKXMRZSA-M; synonyms (2S)-2-[(9Z)-octadec-9-enoylamino]-3-phenylpropanoate; (2S)-2-[(9Z)-octadec-9-enoylamino]-3-phenylpropionate; N-oleoyl Phe; N-oleoyl-L-phenylalanine; N-oleoylphenylalanine; N-oleoyl-L-phenylalaninate; oleoyl Phe; MetaCyc CPD-25792; ChEBI 134020; reaction: L-Phenylalanine + Oleate <=> H2O + N-(9Z-octadecenoyl)-L-phenylalanine (rxn53119)
N-(5Z,8Z,11Z,14Z-eicosatetraenoyl)-L-phenylalanine (cpd37480): formula C29H40NO3, charge -1; SMILES CCCCC/C=C\C/C=C\C/C=C\C/C=C\CCCC(=O)N[C@@H](Cc1ccccc1)C(=O)[O-]; InChIKey YHLNAFGXMQKMQX-CYPURTGSSA-M; synonyms (2S)-2-{[(5Z,8Z,11Z,14Z)-icosa-5,8,11,14-tetraenoyl]amino}-3-phenylpropanoate; N-arachidonoyl-L-phenylalanine; N-arachidonoylphenylalanine; N-(5Z,8Z,11Z,14Z-icosatetraenoyl)-L-phenylalaninate; N-arachidonoylphenylalaninate; arachidonoyl Phe; arachidonoyl phenylalanine; arachidonoylphenylalaninate; MetaCyc CPD-25780; ChEBI 134022; reaction: L-Phenylalanine + Arachidonate <=> H2O + N-(5Z,8Z,11Z,14Z-eicosatetraenoyl)-L-phenylalanine (rxn53122)
N-(9Z-octadecenoyl)-L-serine (cpd37481): formula C21H38NO4, charge -1; SMILES CCCCCCCC/C=C\CCCCCCCC(=O)N[C@@H](CO)C(=O)[O-]; InChIKey MBDKGXAMSZIDKF-VJIACCKLSA-M; synonyms (2S)-3-hydroxy-2-{[(9R)-octadec-9-enoyl]amino}propanoate; N-oleoyl Ser; N-oleoyl-L-serine; N-oleoylserine; N-[(9Z)-octadecenoyl]-L-serinate; N-[(9Z)-octadecenoyl]serinate; N-oleoylserinate; oleoyl Ser; MetaCyc CPD-25795; ChEBI 134031; reaction: H2O + N-(9Z-octadecenoyl)-L-serine <=> L-Serine + Oleate (rxn53131)
N-(9Z-octadecenoyl)-L-glutamine (cpd37482): formula C23H41N2O4, charge -1; SMILES CCCCCCCC/C=C\CCCCCCCC(=O)N[C@@H](CCC(N)=O)C(=O)[O-]; InChIKey ZHVSXWCIYWYBQP-QJRAZLAKSA-M; synonyms (2S)-5-amino-2-{[(9Z)-octadec-9-enoyl]amino}-5-oxopentanoate; N-oleoyl Gln; N-oleoyl-L-glutamine; N-oleoylglutamine; N-(9Z-octadecenoyl)-L-glutaminate; N-[(9Z)-octadecenoyl]-L-glutaminate; N-[(9Z)-octadecenoyl]glutaminate; N-oleoylglutaminate; MetaCyc CPD-25787; ChEBI 134033; reaction: H2O + N-(9Z-octadecenoyl)-L-glutamine <=> L-Glutamine + Oleate (rxn53132)
N-(9Z-octadecenoyl)-L-leucine (cpd37483): formula C24H44NO3, charge -1; SMILES CCCCCCCC/C=C\CCCCCCCC(=O)N[C@@H](CC(C)C)C(=O)[O-]; InChIKey UMOAAMQGRRCHPA-GJCOWUBNSA-M; synonyms (2S)-4-methyl-2-{[(9Z)-octadec-9-enoyl]amino}pentanoate; N-[(9Z)-octadecenoyl]-L-leucine; N-oleoyl-L-leucine; N-oleoylleucine; N-(9Z-octadecenoyl)-L-leucinate; N-[(9Z)-octadecenoyl]-L-leucinate; N-[(9Z)-octadecenoyl]leucinate; N-oleoylleucinate; MetaCyc CPD-24663; ChEBI 134035; reaction: H2O + N-(9Z-octadecenoyl)-L-leucine <=> L-Leucine + Oleate (rxn53133)
N-octadecanoylglycine (cpd37484): formula C20H38NO3, charge -1; SMILES CCCCCCCCCCCCCCCCCC(=O)NCC(=O)[O-]; InChIKey UEYROBDNFIWNST-UHFFFAOYSA-M; synonyms (octadecanoylamino)acetate; N-stearoylglycinate; octadecanoylglycinate; stearoylglycinate; ChEBI 134041; reaction: Glycine + strcoa <=> CoA + H+ + N-octadecanoylglycine (rxn53135)
N-(9Z-hexadecenoyl)-glycine (cpd37485): formula C18H32NO3, charge -1; SMILES CCCCCC/C=C\CCCCCCCC(=O)NCC(=O)[O-]; InChIKey YWPIANMBCWTPEE-FPLPWBNLSA-M; synonyms (9Z)-hexadecenoylglycinate; N-[(9Z)-hexadec-9-enoyl]glycinate; N-palmitoleoylglycinate; palmitoleoylglycinate; {[(9Z)-hexadec-9-enoyl]amino}acetate; ChEBI 134042; reaction: Glycine + 16:1-delta9-CoA <=> CoA + H+ + N-(9Z-hexadecenoyl)-glycine (rxn53136)
(8R)-hydroperoxy-(9E,11Z,14Z)-eicosatrienoate (cpd37486): formula C20H33O4, charge -1; SMILES CCCCC/C=C\C/C=C\C=C\[C@@H](CCCCCCC(=O)[O-])OO; InChIKey FPEWUPLSXZKPMU-NAFMLRNLSA-M; synonyms (8R)-HPETrE(1-); (8R)-hydroperoxy-(9E,11Z,14Z)-icosatrienoate; (8R,9E,11Z,14Z)-8-hydroperoxyicosa-9,11,14-trienoate; 8(R)-HPETrE(1-); ChEBI 134051; reaction: O2 + 8,11,14-Icosatrienoate => (8R)-hydroperoxy-(9E,11Z,14Z)-eicosatrienoate (rxn53124)
10-hydroperoxy-(8Z,11Z,14Z)-eicosatrienoate (cpd37487): formula C20H33O4, charge -1; SMILES CCCCC/C=C\C/C=C\C(/C=C\CCCCCCC(=O)[O-])OO; InChIKey PLVFLCHPIRQAAD-NOWHTQDTSA-M; synonyms (8Z,11Z,14Z)-10-hydroperoxyicosa-8,11,14-trienoate; 10-HPETrE(1-); 10-hydroperoxy-(8Z,11Z,14Z)-icosatrienoate; ChEBI 134052; reaction: O2 + 8,11,14-Icosatrienoate => 10-hydroperoxy-(8Z,11Z,14Z)-eicosatrienoate (rxn53125)
11-hydroperoxy-(8Z,12E,14Z)-eicosatrienoate (cpd37488): formula C20H33O4, charge -1; SMILES CCCCC/C=C\C=C\C(C/C=C\CCCCCCC(=O)[O-])OO; InChIKey XXJNUAYGKYFCTM-KMHGCERFSA-M; synonyms (8Z,12E,14Z)-11-hydroperoxyicosa-8,12,14-trienoate; 11-HPETrE(1-); 11-hydroperoxy-(8Z,12E,14Z)-icosatrienoate(1-); ChEBI 134053; reaction: O2 + 8,11,14-Icosatrienoate => 11-hydroperoxy-(8Z,12E,14Z)-eicosatrienoate (rxn53126)
8,9-epoxy-(5Z,9E,11Z,14Z)-eicosatetraenoate (cpd37489): formula C20H29O3, charge -1; SMILES CCCCC/C=C\C/C=C\C=C1/O[C@@H]1C/C=C\CCCC(=O)[O-]; InChIKey PVKOQJATMIOZNV-DXJGWMFSSA-M; synonyms (5Z)-7-{(2R,3Z)-3-[(2Z,5Z)-undeca-2,5-dien-1-ylidene]oxiran-2-yl}hept-5-enoate; 8,9-epoxy-(5Z,9Z,11Z,14Z)-icosatetraenoate; ChEBI 134054; reaction: 8(R)-HPETE => H2O + 8,9-epoxy-(5Z,9E,11Z,14Z)-eicosatetraenoate (rxn53129)
8-hydroperoxy-(5Z,9E,11Z,14Z,17Z)-eicosapentaenoate (cpd37490): formula C20H29O4, charge -1; SMILES CC/C=C\C/C=C\C/C=C\C=C\C(C/C=C\CCCC(=O)[O-])OO; InChIKey FKUQDPQMNVKDHV-GXIKJMEPSA-M; synonyms (5Z,9E,11Z,14Z,17Z)-8-hydroperoxyicosa-5,9,11,14,17-pentaenoate; 8-HPEPE(1-); 8-hydroperoxy-(5Z,9E,11Z,14Z,17Z)-icosapentaenoate; ChEBI 134056; reaction: O2 + Eicosapentaenoic acid => 8-hydroperoxy-(5Z,9E,11Z,14Z,17Z)-eicosapentaenoate (rxn53127)
10-hydroperoxy-(4Z,7Z,11E,13Z,16Z,19Z)-docosahexaenoate (cpd37491): formula C22H31O4, charge -1; SMILES CC/C=C\C/C=C\C/C=C\C=C\C(C/C=C\C/C=C\CCC(=O)[O-])OO; InChIKey YBZVZSNFGOPPCL-SKSHMZPZSA-M; synonyms (4Z,7Z,11E,13Z,16Z,19Z)-10-hydroperoxydocosa-4,7,11,13,16,19-hexaenoate; 10-HPDoHE(1-); ChEBI 134057; reaction: O2 + Docosahexaenoic acid => 10-hydroperoxy-(4Z,7Z,11E,13Z,16Z,19Z)-docosahexaenoate (rxn53128)